pentacarboxylic porphyrin
Homo sapiens, Comparative Toxicogenomics Database, MeSH C034350

Interactions in context:
- CPOX polymorphism results in increased metabolism of pentacarboxylic porphyrin (PMID 15967199)
